Reaction: STAT1 + IFNRJ2_activated <-> ((IFNRJ2_activated)(STAT1)) (SABIO-RK)

Mus musculus: enzyme, Stat1 (P42225), Cntfr (O88507), Jak1 (P52332), Ifna1 (P01572), Cntfr (O88507), Jak1 (P52332), Ifna1 (P01572), Stat1 (P42225). Source: Control mechanism of JAK/STAT signal transduction pathway (PMID 12527385).
  - IFNRJ2_activated + STAT1 => ((IFNRJ2_activated)(STAT1)) + ((IFNRJ2_activated)(STAT1)) + IFNRJ2_activated; tissue liver; concentration(STAT1) 1e-06 M, unimolecular rate constant 0.8 s^-1, bimolecular rate constant 8e+06 M^-1 s^-1